A KEGG ortholog group

Functional classification
KEGG Orthology (KO) > Brite Hierarchies > Protein families: genetic information processing > Ribosome biogenesis
Enzymes > 2. Transferases > 2.1  Transferring one-carbon groups > 2.1.1  Methyltransferases > 2.1.1.176  this ortholog
Ribosome biogenesis > Prokaryotic type > rRNA modification factors > 16S rRNA modification factors

The ortholog described above: 16S rRNA (cytosine967-C5)-methyltransferase
KEGG ortholog K03500
Symbol: rsmB, sun
EC: 2.1.1.176

Genes in model organisms
Arabidopsis thaliana (thale cress): AT3G13180
Escherichia coli K-12 MG1655: rsmB
Bacillus subtilis subsp. subtilis 168: rsmB
Oryza sativa japonica (Japanese rice): 4347368
Mycobacterium tuberculosis H37Rv: fmu
Pseudomonas aeruginosa PAO1: PA0017
Synechocystis sp. PCC 6803: fmu_fmv

Cross-references
COG: COG0144
GO: 0009383

References
Tscherne JS et al. Purification, cloning, and characterization of the 16S RNA m5C967 methyltransferase from Escherichia coli. Biochemistry 38:1884-92 (1999) doi:10.1021/bi981880l
Gu XR et al. Identification of the 16S rRNA m5C967 methyltransferase from Escherichia coli. Biochemistry 38:4053-7 (1999) doi:10.1021/bi982364y
